delphinidin 3-O-glucopyranoside
organism not stated, Comparative Toxicogenomics Database, MeSH C494120

Interactions in context:
- delphinidin 3-O-glucopyranoside inhibits the reaction [Peroxynitrous Acid results in decreased phosphorylation of AKT1 protein] (PMID 22959858)
